MNXR162576: R Hydroxyacyl CoANADP oxidoreductase

Reaction: 3 Oxophenylbutanoyl CoA + NADPH = 3 Hydroxyphenylbutanoyl CoA + NADP(+)
Not balanced or not checked.

The same reaction in each source database:
- BiGG RHACOARP40 (R Hydroxyacyl CoANADP oxidoreductase): Nicotinamide adenine dinucleotide phosphate + 3 Hydroxyphenylbutanoyl CoA = H+ + Nicotinamide adenine dinucleotide phosphate - reduced + 3 Oxophenylbutanoyl CoA
